ANAPC11 (anaphase promoting complex subunit 11)
Signalling relations curated in SPIKE. Organism: Homo sapiens.

- Member of: APC/C (complex)
- Interacts with: PLSCR1 (IP) [PMID 16713569]; CPSF6 (IP) [PMID 16713569]; COPS5 (IP) [PMID 16713569]; FBLN2 (IP) [PMID 16713569]